RFC4: innate immunity interactions
Curated in InnateDB. Organism: Homo sapiens.

- RNF2 interacts with RFC4 (physical association). anti bait coimmunoprecipitation, epithelial cell, prostate gland, PMID 24457600; affinity chromatography technology, PMID 24457600